Automatic matches of the figure's words to Homo sapiens gene names (unchecked): NOS2, PTEN, GSC, AAK1, AKT1, GAS1, VRK1

Caption: Environmental regulation of GSC proliferation at developmental stages of the gonad. During L1, starvation conditions reduce canonical DAF-2/IIR signaling that depends upon both AGE-1/PI3K and AKT-1 but is independent of DAF-16/FOXO, resulting in loss of GSC proliferation (). Persistent NOS-1 and NOS-2 activity during starvation conditions also prevent GSC proliferation during L1 arrest (), although whether DAF-2/IIR signaling regulates NOS-1 and NOS-2 is unknown. During the establishment of dauer during L2D, DAF-7/TGFβ and DAF-2/IIR signaling is reduced, resulting in the activation of DAF-18/PTEN, AAK-2/AMPK, and PAR-4/LKB1. PAR-4/LKB-1 activates AAK-1 and at least one other target which collectively prevent GSC proliferation. After dauer is well established, DAF-16/FOXO is necessary to maintain the control of GSC proliferation (). During L3 and L4, nutritional availability is potentially mediatedby INS-3 and INS-33 ligands activating DAF-2/IIR signaling using the canonical pathway to promote optimal GSC proliferation (). If starvation is sensed during late L4, NHR-49 steroid signaling induces ARD by undetermined pathways to prevent GSC proliferation (). Adult GSCs will also cease to proliferate in response to DNA damage in a CEP-1/p53 and PHG-1/Gas-1 dependent manner () that is held in check by VRK-1 activity during periods with low genotoxic stress (). [Parts of this diagram are modified from () and ().]
Paper: Extrinsic and Intrinsic Control of Germ Cell Proliferation in C. elegans. KATHERINE A. WATERS, et al. Mol Reprod Dev. ;78(3):151-160. PMC3375679, Figure 2
Pathway figure: Environmental regulation of GSC proliferation at developmental stages of the gonad
